MNXR184024: 1,2-diacylglycerol 3-alpha-glucosyltransferase

Reaction: UDP + H(+) + 1,2-Diacyl-3-O-(alpha-D-glucopyranosyl)-sn-glycerol = DIACYLGLYCEROL + UDP-alpha-D-glucose
Mass and charge balanced.
Compounds:
- UDP (MNXM1102128; chebi:58223), C9H11N2O12P2, charge -3, SMILES O=C1C=CN([C@@H]2O[C@H](COP(=O)([O-])OP(=O)([O-])[O-])[C@@H](O)[C@H]2O)C(=O)N1
- H(+) (MNXM1; mnx:PROTON), H, charge 1, SMILES [H+]
- 1,2-Diacyl-3-O-(alpha-D-glucopyranosyl)-sn-glycerol (MNXM738738; seedM:cpd12864), C11H16O10*2, charge 0, SMILES [*]C(=O)OC[C@H](CO[C@H]1O[C@H](CO)[C@@H](O)[C@H](O)[C@H]1O)OC([*])=O
- DIACYLGLYCEROL (MNXM1108365; seedM:cpd26855), C5H6O5*2, charge 0, SMILES [*]C(=O)OCC(CO)OC([*])=O
- UDP-alpha-D-glucose (MNXM1364019; chebi:58885), C15H22N2O17P2, charge -2, SMILES O=C1C=CN([C@@H]2O[C@H](COP(=O)([O-])OP(=O)([O-])O[C@H]3O[C@H](CO)[C@@H](O)[C@H](O)[C@H]3O)[C@@H](O)[C@H]2O)C(=O)N1
EC numbers: 2.4.1.337 (1,2-diacylglycerol 3-alpha-glucosyltransferase)

The same reaction in each source database:
- ModelSEED rxn41394: UDP-glucose + DIACYLGLYCEROL = UDP + 1,2-Diacyl-3-O-(alpha-D-glucopyranosyl)-sn-glycerol
